Biosynthetic pathway of adrenal steroids
GABA Signaling and Neuroactive Steroids in Adrenal Medullary Chromaffin Cells. Keita Harada, et al. Front Cell Neurosci. 2016;10:100. PMC4834308, F4

Biosynthetic pathway of adrenal steroids. The enzymes shown mediate the conversion of steroids in the indicated step(s). The names of steroids are abbreviated: THP, 3α, 5α-tetrahydroprogesterone or allopregnanolone; DHP, 5α-dihydroprogesterone; THDOC, 3α, 5α-tetrahydrodeoxycorticosterone; DHDOC, 5α-dehydrodeoxycorticosterone; DHC, dehydrocorticosterone; DOC, 11-deoxycorticosterone; 17-OH preg, 17-OH pregnenolone; 17-OH prog, 17-OH progesterone; DHEA, dehydroepiandrosterone; DHEAS, DHEA sulfate. 3αHSD, 3α-hydroxysteroid dehydrogenase. The steroids marked by single and double asterisks are positive and negative allosteric modulators of GABAA receptors, respectively.

Automatic matches of the figure's words to Homo sapiens gene names (unchecked): CYP17A1, AKR1C4
